cannabidiol hydroxyquinone
organism not stated, Comparative Toxicogenomics Database, MeSH C073718

Cannabidiol hydroxyquinone binds to protein:
- PPARG (PMID 22971837)

Cannabidiol hydroxyquinone results in decreased activity of protein:
- TOP2A (PMID 25409338)

Interactions in context:
- Dithiothreitol affects the reaction [cannabidiol hydroxyquinone results in decreased activity of TOP2A protein] (PMID 25409338)
